An enzyme class
Reactions measured:
- NAD+ + D-Glycerate <-> NADH + H+ + 3-Hydroxypyruvate
- NADP+ + D-Glycerate <-> H+ + NADPH + 3-Hydroxypyruvate
- NADH + H+ + 3-Hydroxypyruvate <-> NAD+ + Glycerate
- NAD+ + Glycolate <-> NADH + H+ + Glyoxylate

EC 1.1.1.81, hydroxypyruvate reductase (SABIO-RK enzyme)
Other names: D-glycerate:NADP+ 2-oxidoreductase; beta-hydroxypyruvate reductase; NADH:hydroxypyruvate reductase; D-glycerate dehydrogenase
Class: Oxidoreductases > Acting on the CH-OH group of donors > With NAD(+) or NADP(+) as acceptor